Telomere maintenance pathway
Gene set analysis of GWAS data for human longevity highlights the relevance of the insulin/IGF-1 signaling and telomere maintenance pathways. Joris Deelen, et al. Age (Dordr). 2013 Feb;35(1):235-249. PMC3543749, Fig. 2

Telomere maintenance pathway. The telomere maintenance pathway consists of proteins belonging to telomerase and its associated factors or to the shelterin complex. Telomere elongation is performed by telomerase after binding to the telomere (a). However, binding of the shelterin protein POT1 to the telomere blocks this process (b)

Candidate Homo sapiens genes, from OCR of the figure and alias matching: POT1, TPP1, NOP10, TERT, TERC, NHP2
